Coumarin biosynthesis (via 2-coumarate)

Organism: Oryza sativa
Source: Plant Reactome R-OSA-1119284; GO: coumarin biosynthetic process (GO:0009805)

Biosynthesis of coumarin via 2-coumaric acid
Developed by Gramene.org

Part of: Secondary metabolism

Steps in order:

1. Trans-cinnamate 2-monooxygenase
Inputs: H+ + NADPH + O2 + trans-cinnamate
Outputs: 2-coumarate + H2O + NADP+
Compartment: cytosol
Trans-cinnamate is converted into 2-coumarate by enzymatic activity of an unknown gene product.
Where:
  trans-cinnamate = trans-cinnamic acid
  2-coumarate = trans-2-coumaric acid
Followed by: step 2

2. 2-coumarate O-beta-glucosyltransferase
Inputs: 2-coumarate + UDP-Glc
Outputs: UDP + trans-beta-D-Glucosyl-2-hydroxycinnamate
Compartment: cytosol
2-coumarate is converted into trans-Beta-D-Glucosyl-2-hydroxycinnamate by enzymatic activity of an unknown gene product.
Where:
  UDP-Glc = UDP-alpha-D-glucose(2-)
  trans-beta-D-Glucosyl-2-hydroxycinnamate = trans-beta-D-glucosyl-2-hydroxycinnamic acid
Followed by: step 3

3. trans-beta-D-Glucosyl-2-hydroxycinnamate->coumarinic acid-beta-D-glucoside
Inputs: trans-beta-D-Glucosyl-2-hydroxycinnamate
Outputs: coumarinic acid-beta-D-glucoside
Compartment: cytosol
Where:
  coumarinic acid-beta-D-glucoside = 2-(beta-D-glucosyloxy)-cis-cinnamic acid
Followed by: step 4

4. coumarinic acid-beta-D-glucoside+H2O->coumarinate+beta-D-glucose
Inputs: coumarinic acid-beta-D-glucoside + H2O
Outputs: coumarinate + beta-D-glucose
Compartment: cytosol
Enzyme or catalyst: Os3bglu7 - beta-glucosidase (LOC_OS03G49600.1), beta-glucosidase activity (EC 3.2.1.21)
conversion of coumarinic acid beta-D-glucoside to coumarinate
Where:
  coumarinate = 2-(beta-D-glucosyloxy)-cis-cinnamate
  beta-D-glucose = D-glucopyranose
Followed by: step 5

5. coumarinate->coumarin+H2O
Inputs: coumarinate
Outputs: H2O + coumarin
Compartment: cytosol
Spontaneous conversion of coumarinate to coumarin

Members (1): BGLU7